MNXR175541: ferric leghemoglobin reductase

Reaction: NAD(P) + 2 Ferroleghemoglobin = NAD(P)H + 2 Ferrileghemoglobin
Not balanced or not checked.
Compounds:
- NAD(P) (MNXM137; metacycM:NAD-P-OR-NOP), C21H25N7O14P2*, charge -1, SMILES [*]O[C@@H]1[C@H](O)[C@@H](COP(=O)([O-])OP(=O)([O-])OC[C@H]2O[C@@H]([N+]3=CC=CC(C(N)=O)=C3)[C@H](O)[C@@H]2O)O[C@H]1N1C=NC2=C(N)N=CN=C21
- Ferroleghemoglobin (MNXM741377; seedM:cpd12160), C36H36FeN4O2, charge 4, SMILES C=CC1=C(C)C2=CC3=C(C=C)C(C)=C4C=C5C(C)=C(CCC(C)=O)C6=[N+]5[Fe+2]5(N7C(=CC1=[N+]25)C(C)=C(CCC(C)=O)C7=C6)N43
- NAD(P)H (MNXM162231; metacycM:NADH-P-OR-NOP), C21H26N7O14P2*, charge -2, SMILES [*]O[C@@H]1[C@H](O)[C@@H](COP(=O)([O-])OP(=O)([O-])OC[C@H]2O[C@@H](N3C=CCC(C(N)=O)=C3)[C@H](O)[C@@H]2O)O[C@H]1N1C=NC2=C1N=CN=C2N
- Ferrileghemoglobin (MNXM741372; seedM:cpd12158), C36H36FeN4O2, charge 5, SMILES C=CC1=C(C)C2=CC3=C(C=C)C(C)=C4C=C5C(C)=C(CCC(C)=O)C6=[N+]5[Fe+3]5(N7C(=CC1=[N+]25)C(C)=C(CCC(C)=O)C7=C6)N43
EC numbers: 1.6.2.6 (leghemoglobin reductase)

The same reaction in each source database:
- ModelSEED rxn20028 (ferric leghemoglobin reductase; LEGHEMOGLOBIN-REDUCTASE-RXN.c; NAD(P)H:ferrileghemoglobin oxidoreductase; leghemoglobin reductase): 2 Ferrileghemoglobin + NADH-P-OR-NOP = H+ + 2 Ferroleghemoglobin + NAD-P-OR-NOP
